OR52K1 (Homo sapiens): relations recorded in Comparative Toxicogenomics Database
This database curates links between chemicals and genes. Its gene-to-gene pairs are inferred by rule, often only because both genes are linked to the same chemical, so the cited papers may not show a direct effect.

OR52K1 is affected by CGP 52608 [PMID 28238834]; S-(1,2-dichlorovinyl)-L-cysteine [PMID 35811015]; all-trans-retinoic acid [PMID 33167477]; benzo[a]pyrene [PMID 27901495]; lipopolysaccharide [PMID 35811015]; ozone [PMID 35430440].
OR52K1 is in a complex with RORA.